sinapoyl-CoA:glucarolactone O-(hydroxycinnamoyl)transferase
KEGG reaction R03861

## Equation
Sinapoyl-CoA + D-Glucono-1,5-lactone <=> CoA + O-Sinapoylglucarolactone

## Compounds
CoA (C00010, C21H36N7O16P3S)
D-Glucono-1,5-lactone (C00198, C6H10O6)
Sinapoyl-CoA (C00411, C32H46N7O20P3S)
O-Sinapoylglucarolactone (C03526)

## Substrate-product pairs
CoA / Sinapoyl-CoA (RC00004)

## Enzymes
glucarolactone O-hydroxycinnamoyltransferase (EC 2.3.1.132)

## Cross-references
RHEA: 14264
